1,2-dimethylnaphthalene
Danio rerio, Comparative Toxicogenomics Database, MeSH C117619

Effects on cell and tissue processes:
- [1,2-dimethylnaphthalene affects larval behavior] which affects chemosensory behavior (PMID 29094189)
- 1,2-dimethylnaphthalene affects larval behavior (PMID 29094189)
- [1,2-dimethylnaphthalene affects larval behavior] which affects optomotor response (PMID 29094189)
